Monothiol glutaredoxin-5, mitochondrial (GRX5, YPL059W, UniProt Q02784)

Organism: Saccharomyces cerevisiae S288C
Location: Mitochondrion matrix
General function: Involved in electron carrier activity
Specific function: Monothiol glutaredoxin involved in iron-sulfur biogenesis. Required for normal iron homeostasis. Protects cells against oxidative damage due to reactive oxygen species

Reactions
Hydrogen peroxide + Glutathione <=> water + Oxidized glutathione

Metabolites
Oxidized glutathione; Glutathione; glutathione disulfide; Hydrogen peroxide; water

Gene Ontology
Function: protein disulfide oxidoreductase activity; catalytic activity; oxidoreductase activity; electron carrier activity; oxidoreductase activity, acting on a sulfur group of donors; disulfide oxidoreductase activity
Process: cellular process; cellular homeostasis; cell redox homeostasis

References
PMID 9169875, PMID 11950925, PMID 12730244, PMID 14562106